ELE1-RET: pathway-derived functional interactions
Reactome functional interaction network. Organism: Homo sapiens.

- ELE1-RET acts on [activation] CREB1, PIK3CA, PIK3R1.
- ELE1-RET is functionally linked, without direction, to [same complex, shared input] FRS2, GAB1, GDNF, GFRA1, GRB2, IRS1, PDLIM7, PTPN11, SHANK3, SHC1, SOS1.
- ELE1-RET is functionally linked, without direction, to [same reaction] IRS2.